EC 3.6.4.10: non-chaperonin molecular chaperone ATPase

Reaction catalysed:
- ATP + H2O = ADP + phosphate + H(+)
Other names: molecular chaperone Hsc70 ATPase
Comments:
- This is a highly diverse group of enzymes that perform many functions that are similar to those of chaperonins.
- They comprise a number of heat-shock-cognate proteins.
- They are also active in clathrin uncoating and in the oligomerization of actin.
Class: Hydrolases (EC 3.-.-.-) > Acting on acid anhydrides (EC 3.6.-.-) > Acting on ATP; involved in cellular and subcellular movement (EC 3.6.4.-)
Rhea reactions: ATP + H2O = ADP + phosphate + H(+) (RHEA:13065)
Cofactors recorded on its proteins: Mg(2+) (6)

Swiss-Prot proteins (97 in 48 organisms):
- Aplysia californica (California sea hare): Q16956
- Aspergillus awamori (Black koji mold): bipA (P59769)
- Aspergillus kawachii (White koji mold) (Aspergillus awamori var. kawachi): bipA (P83617)
- Aspergillus nidulans (strain FGSC A4 / ATCC 38163 / CBS 112.46 / NRRL 194 / M139) (Emericella nidulans): AN6010 (Q5B0C0)
- Aspergillus niger: bipA (P83616)
- Bos taurus (Bovine): AFG2B (A7YSY2), HSPA5 (Q0VCX2), HSP90AA1 (Q76LV2), HSPA8 (P19120), HSPA9 (Q3ZCH0), LONP1 (Q59HJ6)
- Caenorhabditis briggsae: lonp-1 (A8XFM8)
- Caenorhabditis elegans: cdc-48.3 (Q21222), hsp-4 (P20163), lonp-1 (O44952)
- Candida albicans (strain WO-1) (Yeast): SSB1 (P87222)
- Candida glabrata (strain ATCC 2001 / BCRC 20586 / JCM 3761 / NBRC 0622 / NRRL Y-65 / CBS 138) (Yeast) (Nakaseomyces glabratus): KAR2 (Q6FW50), SSB1 (Q876N3)
- Canis lupus familiaris (Dog) (Canis familiaris): HSPA9 (P99502)
- Corylus avellana (European hazel) (Corylus maxima): Q9FSY7
- Cricetulus griseus (Chinese hamster) (Cricetulus barabensis griseus): HSPA5 (G3I8R9), HSP90AA1 (P46633), HSPA8 (P19378), HSPA9 (O35501)
- Debaryomyces hansenii (strain ATCC 36239 / CBS 767 / BCRC 21394 / JCM 1990 / NBRC 0083 / IGC 2968) (Yeast) (Torulaspora hansenii): KAR2 (Q6BZH1)
- Drosophila melanogaster (Fruit fly): Hsc70-3 (P29844)
- Echinococcus granulosus (Hydatid tapeworm): GRP78 (Q24798)
- Echinococcus multilocularis (Fox tapeworm): GRP78 (Q24895)
- Equus caballus (Horse): HSPA5 (P16392), HSP90AA1 (Q9GKX7), HSPA8 (A2Q0Z1)
- Eremothecium gossypii (strain ATCC 10895 / CBS 109.51 / FGSC 9923 / NRRL Y-1056) (Yeast) (Ashbya gossypii): KAR2 (Q75C78), SSB1 (Q75E44)
- Gallus gallus (Chicken): HSPA5 (Q90593), HSPA9 (Q5ZM98)
- Homo sapiens (Human): AFG2A (Q8NB90), AFG2B (Q9BVQ7), HSPA5 (P11021), CLPX (O76031), HSP90AA1 (P07900), HSPA8 (P11142), HSPA9 (P38646), LONP1 (P36776)
- Ictidomys tridecemlineatus (Thirteen-lined ground squirrel) (Spermophilus tridecemlineatus): HSPA5 (Q3S4T7)
- Kluyveromyces lactis (strain ATCC 8585 / CBS 2359 / DSM 70799 / NBRC 1267 / NRRL Y-1140 / WM37) (Yeast) (Candida sphaerica): GRP78 (P22010), SSB1 (Q6CQ83)
- Kluyveromyces marxianus (Yeast) (Candida kefyr): SSB1 (P41770)
- Macaca fascicularis (Crab-eating macaque) (Cynomolgus monkey): HSP90AA1 (Q4R4P1)
- Mesocricetus auratus (Golden hamster): HSPA5 (P07823), HSPA9 (P86233)
- Mus musculus (Mouse): Afg2a (Q3UMC0), Afg2b (A0A7N9VSG0), Hspa5 (P20029), Clpx (Q9JHS4), Hsp90aa1 (P07901), Hspa8 (P63017), Hspa9 (P38647), Lonp1 (Q8CGK3)
- Mycosarcoma maydis (Corn smut fungus) (Ustilago maydis): BIP1 (A0A0D1CD96)
- Nakaseomyces delphensis (Yeast) (Kluyveromyces delphensis): SSB1 (Q707W3)
- Neurospora crassa (strain ATCC 24698 / 74-OR23-1A / CBS 708.71 / DSM 1257 / FGSC 987): grp78 (P78695)
- Oryctolagus cuniculus (Rabbit): HSP90AA1 (P30946)
- Pichia angusta (Yeast) (Hansenula polymorpha): BiP (Q9HG01)
- Plasmodium berghei (strain Anka): BIP (A0A509AJG0)
- Plasmodium falciparum: BIP (P12794)
- Plasmodium falciparum (isolate NF54): BIP (Q05866)
- Pongo abelii (Sumatran orangutan) (Pongo pygmaeus abelii): HSPA5 (Q5R4P0), CLPX (Q5R7N3), HSPA8 (Q5NVM9), HSPA9 (Q5R511)
- Pyricularia oryzae (strain 70-15 / ATCC MYA-4617 / FGSC 8958) (Rice blast fungus) (Magnaporthe oryzae): SSB1 (G4NAY4)
- Rattus norvegicus (Rat): Afg2b (D4A2B7), Hspa5 (P06761), Clpx (Q5U2U0), Hsp90aa1 (P82995), Hspa8 (P63018), Hspa9 (P48721), Lonp1 (Q924S5)
- Saccharomyces cerevisiae (Baker's yeast): SSC1 (P0CS91)
- Saccharomyces cerevisiae (strain ATCC 204508 / S288c) (Baker's yeast): AFG2 (P32794), KAR2 (P16474), SSC1 (P0CS90), SSQ1 (Q05931), SSB1 (P11484), SSB2 (P40150)
- Saguinus oedipus (Cotton-top tamarin) (Oedipomidas oedipus): HSPA8 (Q71U34)
- Schizosaccharomyces pombe (strain 972 / ATCC 24843) (Fission yeast): afg2 (O60058), bip1 (P36604), ssc1 (P22774), sks2 (Q10284)
- Sus scrofa (Pig): HSPA5 (P34935), HSP90AA1 (O02705)
- Thermochaetoides thermophila (strain DSM 1495 / CBS 144.50 / DAOM 24625 / IMI 039719) (Chaetomium thermophilum): SSB1 (G0SCU5)
- Xenopus laevis (African clawed frog): hspa5 (Q91883)
- Xenopus tropicalis (Western clawed frog) (Silurana tropicalis): afg2b (Q0VA52)
- Yarrowia lipolytica (strain CLIB 122 / E 150) (Yeast) (Candida lipolytica): KAR2 (Q99170)
- Zygosaccharomyces rouxii (Yeast) (Saccharomyces rouxii): SSB1 (Q707X3)
